A biosynthetic gene cluster
Organism: Kitasatospora xanthocidica  (NCBI taxon 83382)
Biosynthetic class: ribosomal, RiPP (RiPP type Lanthipeptide; precursor peptide RGD56944.1, core MSNEDIVRSWKDPETARTAPGHPVGEPDLTALSGGEEQITVYDICTTNQTGCGTCGSFSFGCC)
Locus: QVIG01000001.1, positions 684501-691090. Evidence linking the locus to the compound: Heterologous expression [doi:10.1038/s41467-022-33890-w]
Annotation: completeness complete, quality high, entry retired (Missing compound name).

Annotated genes
lanM (DR950_03270): LanM, class II lanthipeptide synthetase
RGD56944.1: precursor

References: doi:10.1038/s41467-022-33890-w

This cluster makes  (MIBiG BGC0003055).

